# GPR3
Organism: Homo sapiens
Protein name: G protein-coupled receptor 3

Ligands in cell-cell communication lists:
- Sphingosine 1-phosphate: listed by MEBOCOST, MetaLinksDB; metabolite receptor; metabolite activation
- (-)-Morphine: listed by MetaLinksDB; metabolite binding; score 382
- 2-Arachidonyl Glycerol ether: listed by MetaLinksDB; metabolite binding; score 205
- Acetaldehyde: listed by MetaLinksDB; metabolite binding; score 322
- Adenosine: listed by MetaLinksDB; metabolite binding; score 237
- Alfentanil: listed by MetaLinksDB; metabolite binding; score 273
- Amitriptyline: listed by MetaLinksDB; metabolite binding; score 286
- Amoxapine: listed by MetaLinksDB; metabolite binding; score 214
- Amphetamine: listed by MetaLinksDB; metabolite binding; score 275
- Anandamide: listed by MetaLinksDB; metabolite binding; score 211
- Carvedilol: listed by MetaLinksDB; metabolite binding; score 274
- Chlorpromazine: listed by MetaLinksDB; metabolite binding; score 267
- Ciprofloxacin: listed by MetaLinksDB; metabolite binding; score 282
- Clenbuterol: listed by MetaLinksDB; metabolite binding; score 276
- Cyclohexylamine: listed by MetaLinksDB; metabolite binding; score 307
- D-Mannose: listed by MetaLinksDB; metabolite binding; score 322
- Desipramine: listed by MetaLinksDB; metabolite binding; score 280
- Dopamine: listed by MetaLinksDB; metabolite binding; score 274
- Glycine: listed by MetaLinksDB; metabolite binding; score 283
- Histamine: listed by MetaLinksDB; metabolite binding; score 374; metabolite activation
- Norepinephrine: listed by MetaLinksDB; metabolite binding; score 249
- Nortriptyline: listed by MetaLinksDB; metabolite binding; score 286
- Oxymetazoline: listed by MetaLinksDB; metabolite binding; score 270
- PA(16:0/16:0): listed by MetaLinksDB; metabolite binding; score 322
- PE(16:0/16:0): listed by MetaLinksDB; metabolite binding; score 322
- Palmitic acid: listed by MetaLinksDB; metabolite binding; score 467; metabolite activation
- Polyoxyethylene 40 monostearate: listed by MetaLinksDB; metabolite binding; score 287
- Prazosin: listed by MetaLinksDB; metabolite binding; score 366
- Prostaglandin E1: listed by MetaLinksDB; metabolite binding; score 271
- Prostaglandin E2: listed by MetaLinksDB; metabolite binding; score 309
- Retinal: listed by MetaLinksDB; metabolite binding; score 322
- Serotonin: listed by MetaLinksDB; metabolite binding; score 310
- Tamsulosin: listed by MetaLinksDB; metabolite binding; score 376
- Thioproperazine: listed by MetaLinksDB; metabolite binding; score 275
- Thymidine: listed by MetaLinksDB; metabolite binding; score 205
- Trazodone: listed by MetaLinksDB; metabolite binding; score 209
- Trehalose: listed by MetaLinksDB; metabolite binding; score 322
- Valsartan: listed by MetaLinksDB; metabolite binding; score 417; metabolite activation
- beta-Ionone: listed by MetaLinksDB; metabolite binding; score 322